UPK2: innate immunity interactions
Curated in InnateDB. Organism: Homo sapiens.

FOXA1 interacts with UPK2 (physical association; UPK2 dna). electrophoretic mobility supershift assay, urothelial cell, PMID 18688264
IRF1 interacts with UPK2 (physical association; UPK2 dna). electrophoretic mobility supershift assay, urothelial cell, PMID 18688264